Reaction: PMF [side 1] + butan-2-one [side 1] = PMF [side 2] + butan-2-one [side 2]
Mass and charge balanced. Transport between compartments.

The same reaction in each source database:
- ModelSEED: H+ [outside] + MEK [outside] = H+ [inside] + MEK [inside]

Names: Methyl ethyl ketone transport via proton symport

Source identifiers: ModelSEED rxn12525
MetaNetX MNXR137049
